EC 1.14.11.51: DNA N(6)-methyladenine demethylase

Class: Oxidoreductases (EC 1.-.-.-) > Acting on paired donors, with incorporation or reduction of molecular oxygen. The oxygen incorporated need not be derived from O2 (EC 1.14.-.-) > With 2-oxoglutarate as one donor, and incorporation of one atom each of oxygen into both donors (EC 1.14.11.-)
Reaction catalysed:
- an N(6)-methyl-2'-deoxyadenosine in DNA + 2-oxoglutarate + O2 = a 2'-deoxyadenosine in DNA + formaldehyde + succinate + CO2
Rhea reactions: an N(6)-methyl-2'-deoxyadenosine in DNA + 2-oxoglutarate + O2 = a 2'-deoxyadenosine in DNA + formaldehyde + succinate + CO2 (RHEA:49524)
Comments:
- Catalyzes oxidative demethylation of DNA N(6)-methyladenine, a prevalent modification in LINE-1 transposons, which are specifically enriched on the human X chromosome.
Cofactors recorded on its proteins: Fe(2+) (10), Zn(2+) (1)

Swiss-Prot proteins (10 in 5 organisms):
- Arabidopsis thaliana (Mouse-ear cress): ALKBH1A (Q9SA98), ALKBH1B (F4JFR7), ALKBH1C (Q9LJH2), ALKBH1D (F4KAV2)
- Caenorhabditis elegans: nmad-1 (Q8MNT9)
- Drosophila melanogaster (Fruit fly): Tet (M9NEY8)
- Homo sapiens (Human): ALKBH1 (Q13686), ALKBH4 (Q9NXW9)
- Mus musculus (Mouse): Alkbh1 (P0CB42), Alkbh4 (Q9D8F1)
